# MYC+CCND complex

Organism: Homo sapiens

## Reactions it takes part in
Deoxyribonucleic acid (DNA) => MYC+CCND complex
MYC+CCND complex => Cell-cycle progression

## Subunits
Myc proto-oncogene protein (MYC, UniProt P01106). Transcription factor that binds DNA in a non-specific manner, yet also specifically recognizes the core sequence 5'-CAC[GA]TG-3'. Activates the transcription of growth-related genes.
G1/S-specific cyclin-D1 (CCND1, UniProt P24385). Regulatory component of the cyclin D1-CDK4 (DC) complex that phosphorylates and inhibits members of the retinoblastoma (RB) protein family including RB1 and regulates the cell-cycle during G(1)/S transition. Phosphorylation of RB1 allows dissociation of the transcription factor E2F from the RB/E2F complex and the subsequent transcription of E2F target genes which are responsible for the progression through the G(1) phase. Hypophosphorylates RB1 in early G(1) phase. Cyclin D-CDK4 complexes are major integrators of various mitogenenic and antimitogenic signals. Also substrate for SMAD3, phosphorylating SMAD3 in a cell-cycle-dependent manner and repressing its transcriptional activity. Component of the ternary complex, cyclin D1/CDK4/CDKN1B, required for nuclear translocation and activity of the cyclin D-CDK4 complex. Exhibits transcriptional corepressor activity with INSM1 on the NEUROD1 and INS promoters in a cell cycle-independent manner.
G1/S-specific cyclin-D2 (CCND2, UniProt P30279). Regulatory component of the cyclin D2-CDK4 (DC) complex that phosphorylates and inhibits members of the retinoblastoma (RB) protein family including RB1 and regulates the cell-cycle during G(1)/S transition. Phosphorylation of RB1 allows dissociation of the transcription factor E2F from the RB/E2F complex and the subsequent transcription of E2F target genes which are responsible for the progression through the G(1) phase. Hypophosphorylates RB1 in early G(1) phase. Cyclin D-CDK4 complexes are major integrators of various mitogenenic and antimitogenic signals. Also substrate for SMAD3, phosphorylating SMAD3 in a cell-cycle-dependent manner and repressing its transcriptional activity. Component of the ternary complex, cyclin D2/CDK4/CDKN1B, required for nuclear translocation and activity of the cyclin D-CDK4 complex (By similarity).
G1/S-specific cyclin-D3 (CCND3, UniProt P30281). Regulatory component of the cyclin D3-CDK4 (DC) complex that phosphorylates and inhibits members of the retinoblastoma (RB) protein family including RB1 and regulates the cell-cycle during G(1)/S transition. Phosphorylation of RB1 allows dissociation of the transcription factor E2F from the RB/E2F complex and the subsequent transcription of E2F target genes which are responsible for the progression through the G(1) phase. Hypophosphorylates RB1 in early G(1) phase. Cyclin D-CDK4 complexes are major integrators of various mitogenenic and antimitogenic signals. Also substrate for SMAD3, phosphorylating SMAD3 in a cell-cycle-dependent manner and repressing its transcriptional activity. Component of the ternary complex, cyclin D3/CDK4/CDKN1B, required for nuclear translocation and activity of the cyclin D-CDK4 complex.